Purine metabolism (Guanosine nucleotide biosynthesis) in Levilactobacillus brevis
Subsystem of Ankrah2021 - Genome scale metabolic model of Drosophila gut microbe Lactobacillus brevis (BioModels MODEL2002040005), a genome-scale metabolic model of Levilactobacillus brevis. It holds 7 reactions and 9 genes.

1. IMP dehydrogenase (IMPD), EC 1.1.1.205
   H2O + IMP + NAD+ => H+ + NADH + Xanthosine 5-phosphate  (cytoplasm)
   Genes: LbDm2_1612 or LbDm2_0715

2. GMP synthase (GMPS2), EC 6.3.5.2
   ATP + L-Glutamine + H2O + Xanthosine 5-phosphate => AMP + L-Glutamate + GMP + 2 H+ + Diphosphate  (cytoplasm)
   Genes: LbDm2_1311

3. Guanylate kinase (GMP:ATP) (GK1), EC 2.7.4.8
   ATP + GMP => ADP + GDP  (cytoplasm)
   Genes: LbDm2_1331 or LbDm2_0334

4. Guanylate kinase  GMPdATP (GK2), EC 2.7.4.8
   dATP + GMP => dADP + GDP  (cytoplasm)
   Genes: LbDm2_1331 or LbDm2_0334

5. Nucleoside-diphosphate kinase (ATP:GDP) (NDPK1), EC 2.7.4.6
   ATP + GDP <=> ADP + GTP  (cytoplasm)
   Genes: LbDm2_0015

6. Ribonucleoside-diphosphate reductase (GDP) (RNDR2), EC 1.17.4.1
   GDP + Reduced thioredoxin => dGDP + H2O + Oxidized thioredoxin  (cytoplasm)
   Genes: LbDm2_2078 and LbDm2_0490 and LbDm2_0491

7. Nucleoside-diphosphate kinase (ATP:dGDP) (NDPK5), EC 2.7.4.6
   ATP + dGDP <=> ADP + dGTP  (cytoplasm)
   Genes: LbDm2_0015